Automatic matches of the figure's words to Homo sapiens gene names (unchecked): IDO1, MAVS, STAT3, IRF7, IRF3, STAT1, IFNAR1
Automatic matches of the figure's words to Mus musculus gene names (unchecked): Ido1, Mavs, Stat3, Irf7, Irf3, Stat1, oh, Ifnar1

Caption: Fludarabine Improves NDV-Mediated Oncolytic Viro-immunotherapyOn the one hand, the viral RNA activates the cytoplasmic RIG-I signaling pathway in the host cells to produce type I IFNs or other antiviral molecules. Autocrine or paracrine of IFNs activate STAT1 signaling pathway to amplify the antiviral loop. Fludarabine blocks this feedforward loop and favors viral replication at an early stage after infection. Increased viral replication in the host cells results in more IFN production at the late stage of infection, which further activates antitumor immune responses (left). On the other hand, fludarabine increases proteasomal degradation of p-STAT3 and IDO1 by accelerating ubiquitination of target proteins, in turn, blocks immune suppression (right). Abbreviations: RIG-I, retinoic acid-inducible gene I; MAVS, mitochondrial antiviral-signaling protein; IRF3/7, interferon regulatory factor 3/7; IFNAR, interferon-α/β receptor; JAK, Janus kinase; IL-6R, interleukin-6 receptor; Ub, ubiquitin; Trp, tryptophan; Kyn, kynurenine.
Paper: Fludarabine as an Adjuvant Improves Newcastle Disease Virus-Mediated Antitumor Immunity in Hepatocellular Carcinoma. Gang Meng, et al. Mol Ther Oncolytics. 2019 Jun 28;13:22-34. PMC6461577, F8
Pathway figure: Fludarabine Improves NDV-Mediated Oncolytic Viro-immunotherapyOn the one hand, the viral RNA activates the cytoplasmic RIG-I signaling pathway in the host cells to produce type I IFNs or other antiviral molecules
